Automatic matches of the figure's words to Homo sapiens gene names (unchecked): PDLIM2, PFKL, TAM, HISLA

Caption: The mechanism of TAMs-derived exosomal cargos regulate metabolic reprogramming of tumor cells. TAMs-derived exosomal cargos mainly affect tumor cells glycolysis and OXPHOS. Exosomal HISLA promotes glycolysis by inhibiting the binding of HIF-1α to its hydroxylase PHD2. Exosomal miR-222-3p promotes glycolysis by targeting PDLIM2 to inhibit the ubiquitinated degradation of PFKL. Exosomal miR-503-3p activates the Wnt/β-catenin signaling pathway by targeting DACT2 to promote glycolysis and inhibit OXPHOS
Paper: Exosomal cargos-mediated metabolic reprogramming in tumor microenvironment. Shiming Tan, et al. J Exp Clin Cancer Res. 2023;42:59. PMC9999652, F8
Pathway figure: Exosomal cargos-mediated metabolic reprogramming in tumor microenvironment
